Text mining of the figure suggests these Homo sapiens genes: TNF, TLR4, TLR2, TLR1, TLR6, TRAF6, TIRAP, MAL, MYD88

Caption: TLR ligation by bacteria or bacterial products leads to activation of PKCε. Hypothetically PKCε becomes phosphorylated and binds 14-3-3β in a MyD88-dependent manner. Activation of PKCε can occur via PI3K or PC-PLC that provides the PKCε-required DAG. PC-PLC and PKCε transfer signal through a so far unidentified pathway potentially independent of TRAF-6, but dependent on de novo-protein synthesis. Simultaneously, p44/42 MAPK and JNK are activated via TRAF6 and provoke translocation of activator protein 1 (AP-1) to the nucleus. TRAF6 also activates NFκB by IκB degradation. The resulting AP-1−/NFκB-induced transcription and production of anti-apoptotic and pro-inflammatory proteins, and the inactivation of proapoptotic proteins, together contribute to suppression of caspase 3 activity. Arrows mark activation, while marks inactivation of target proteins. Black labels are well documented events while red labels are hypothetical. IKK: IκB kinase; IκBα: inhibitor of NFκB; MAL: MyD88 adaptor-like; MEK: mitogen-activated protein kinase kinase; MKK: mitogen-activated protein kinase kinase; TAK1: transforming growth factor β-activated kinase 1; TIRAP: toll-interleukin 1 receptor (TIR) domain-containing adaptor protein; TLR: Toll-like receptor; TRAF-6: TNF receptor associated factor 6; TREM-1: triggering receptor expressed on myeloid cells 1.
Paper: Bacteria Induce Prolonged PMN Survival via a Phosphatidylcholine-Specific Phospholipase C- and Protein Kinase C-Dependent Mechanism. Saskia F. Erttmann, et al. PLoS One. 2014;9(1):e87859. PMC3909253, F9
Pathway figure: Bacteria Induce Prolonged PMN Survival via a Phosphatidylcholine-Specific Phospholipase C- and Protein Kinase C-Dependent Mechanism
